Type: synthetic organic

Targets:
β1-adrenoceptor [ADRB1] (agonist, partial agonist; pEC50 6.5-6.8; human; PMID 20590599, 15716385)
β1-adrenoceptor [ADRB1] (agonist, partial agonist; pKi 4.4-5.8; human; PMID 9131260, 14730417, 20590599)
β2-adrenoceptor [ADRB2] (agonist, partial agonist; pKi 5.0-6.5; human; PMID 9131260, 14730417, 20590599, 38332691)
β2-adrenoceptor [ADRB2] (agonist, partial agonist; pEC50 6.9; human; PMID 20590599)
β3-adrenoceptor [Adrb3] (agonist; pKi 6.5; mouse; PMID 8719421, 7921620)
β3-adrenoceptor [Adrb3] (agonist; pEC50 9.3-9.4; mouse; PMID 8719421, 7921620)
β3-adrenoceptor [ADRB3] (agonist, partial agonist; pEC50 6.3-7.8; human; PMID 7921620, 20590599, 11249148, 17293563, 16129733, 7557816)
β3-adrenoceptor [ADRB3] (agonist, partial agonist, selective; pKi 6.4-7.0; human; PMID 8719421, 7903415, 7912272, 14730417)

Ligand: BRL37344